Relations of Homo sapiens PPP2R5B in INOH, through Pathway Commons
Pathway Commons derived these pairs by rule from the database's reactions. Any PMIDs belong to those reactions, and may not test the pair. Where INOH names a whole class, such as kinases, every member is listed, tested or not.

PPP2R5B changes the state of ARAF [PMID 8637718, 11325826, 11494123, 11756411, 12932319, 14530258 and 21 more]; BRAF [PMID 8637718, 11325826, 11494123, 11756411, 12932319, 14530258 and 21 more]; RAF1 [PMID 8637718, 11325826, 11494123, 11756411, 12932319, 14530258 and 21 more].
PPP2R5B controls phosphorylation of ARAF [PMID 8637718, 11325826, 11494123, 11756411, 12932319, 14530258 and 20 more]; BRAF [PMID 8637718, 11325826, 11494123, 11756411, 12932319, 14530258 and 20 more]; RAF1 [PMID 8637718, 11325826, 11494123, 11756411, 12932319, 14530258 and 21 more].